24-Epibrassinolide
Organism: Homo sapiens

Receptors in cell-cell communication lists:
- ADGRA1 (Adhesion G protein-coupled receptor A1): listed by MetaLinksDB; metabolite binding; score 360
- ADGRA2 (Adhesion G protein-coupled receptor A2): listed by MetaLinksDB; metabolite binding; score 360
- ADGRA3 (Adhesion G protein-coupled receptor A3): listed by MetaLinksDB; metabolite binding; score 360
- AXL (Tyrosine-protein kinase receptor UFO): listed by MetaLinksDB; metabolite binding; score 339
- CSF1R (Macrophage colony-stimulating factor 1 receptor): listed by MetaLinksDB; metabolite binding; score 339
- EPHA1 (Ephrin type-A receptor 1): listed by MetaLinksDB; metabolite binding; score 339
- EPHA10 (Ephrin type-A receptor 10): listed by MetaLinksDB; metabolite binding; score 339
- EPHA2 (Ephrin type-A receptor 2): listed by MetaLinksDB; metabolite binding; score 339
- EPHA3 (Ephrin type-A receptor 3): listed by MetaLinksDB; metabolite binding; score 339
- EPHA4 (Ephrin type-A receptor 4): listed by MetaLinksDB; metabolite binding; score 339
- EPHA5 (Ephrin type-A receptor 5): listed by MetaLinksDB; metabolite binding; score 339
- EPHA7 (Ephrin type-A receptor 7): listed by MetaLinksDB; metabolite binding; score 339
- EPHA8 (Ephrin type-A receptor 8): listed by MetaLinksDB; metabolite binding; score 339
- EPHB1 (Ephrin type-B receptor 1): listed by MetaLinksDB; metabolite binding; score 339
- EPHB2 (Ephrin type-B receptor 2): listed by MetaLinksDB; metabolite binding; score 339
- EPHB3 (Ephrin type-B receptor 3): listed by MetaLinksDB; metabolite binding; score 339
- EPHB4 (Ephrin type-B receptor 4): listed by MetaLinksDB; metabolite binding; score 339
- FGFR2 (Fibroblast growth factor receptor 2): listed by MetaLinksDB; metabolite binding; score 339
- FGFR3 (Fibroblast growth factor receptor 3): listed by MetaLinksDB; metabolite binding; score 339
- FGFR4 (Fibroblast growth factor receptor 4): listed by MetaLinksDB; metabolite binding; score 339
- FLT1 (Vascular endothelial growth factor receptor 1): listed by MetaLinksDB; metabolite binding; score 390
- FLT3 (Receptor-type tyrosine-protein kinase FLT3): listed by MetaLinksDB; metabolite binding; score 339
- FLT4 (Vascular endothelial growth factor receptor 3): listed by MetaLinksDB; metabolite binding; score 339
- INSR (Insulin receptor): listed by MetaLinksDB; metabolite binding; score 339
- INSRR (Insulin receptor-related protein): listed by MetaLinksDB; metabolite binding; score 339
- KDR (Vascular endothelial growth factor receptor 2): listed by MetaLinksDB; metabolite binding; score 339
- KIT (Mast/stem cell growth factor receptor Kit): listed by MetaLinksDB; metabolite binding; score 339
- LGR4 (Leucine-rich repeat-containing G protein-coupled receptor 4): listed by MetaLinksDB; metabolite binding; score 360
- LGR5 (Leucine-rich repeat-containing G protein-coupled receptor 5): listed by MetaLinksDB; metabolite binding; score 360
- LGR6 (Leucine-rich repeat-containing G protein-coupled receptor 6): listed by MetaLinksDB; metabolite binding; score 360
- MERTK (Tyrosine-protein kinase Mer): listed by MetaLinksDB; metabolite binding; score 339
- MET (Hepatocyte growth factor receptor): listed by MetaLinksDB; metabolite binding; score 339
- MUSK (Muscle, skeletal receptor tyrosine-protein kinase): listed by MetaLinksDB; metabolite binding; score 339
- PDGFRA (Platelet-derived growth factor receptor alpha): listed by MetaLinksDB; metabolite binding; score 339
- PDGFRB (Platelet-derived growth factor receptor beta): listed by MetaLinksDB; metabolite binding; score 339
- PTK7 (Inactive tyrosine-protein kinase 7): listed by MetaLinksDB; metabolite binding; score 339
- RET (Proto-oncogene tyrosine-protein kinase receptor Ret): listed by MetaLinksDB; metabolite binding; score 339
- ROR1 (Inactive tyrosine-protein kinase transmembrane receptor ROR1): listed by MetaLinksDB; metabolite binding; score 339
- RXFP1 (Relaxin receptor 1): listed by MetaLinksDB; metabolite binding; score 360
- RXFP2 (Relaxin receptor 2): listed by MetaLinksDB; metabolite binding; score 360
- STYK1 (Tyrosine-protein kinase STYK1): listed by MetaLinksDB; metabolite binding; score 339
- TEK (Angiopoietin-1 receptor): listed by MetaLinksDB; metabolite binding; score 339
- TIE1 (Tyrosine-protein kinase receptor Tie-1): listed by MetaLinksDB; metabolite binding; score 339
- TLR1 (Toll-like receptor 1): listed by MetaLinksDB; metabolite binding; score 360
- TLR10 (Toll-like receptor 10): listed by MetaLinksDB; metabolite binding; score 360
- TLR2 (Toll-like receptor 2): listed by MetaLinksDB; metabolite binding; score 360
- TLR3 (Toll-like receptor 3): listed by MetaLinksDB; metabolite binding; score 360
- TLR4 (Toll-like receptor 4): listed by MetaLinksDB; metabolite binding; score 360
- TLR6 (Toll-like receptor 6): listed by MetaLinksDB; metabolite binding; score 360
- TLR7 (Toll-like receptor 7): listed by MetaLinksDB; metabolite binding; score 360
- TLR8 (Toll-like receptor 8): listed by MetaLinksDB; metabolite binding; score 360
- TLR9 (Toll-like receptor 9): listed by MetaLinksDB; metabolite binding; score 360
- TYRO3 (Tyrosine-protein kinase receptor TYRO3): listed by MetaLinksDB; metabolite binding; score 339